Possible Homo sapiens genes, matched automatically to the figure's text: BDNF, NGF, GRB2, TRAF6, TRAF4, GAB1, PDK1

Caption: Neurotrophins show ligand specificity for Trk receptors, and activate intracellular signaling cascades, including Ras/ERK, PI3K/AKT, and PLCγ to alter neuronal survival, growth and neuroplasticity. Trk receptor activation results in the recruitment of Src homology domain-containing protein (Shc) and PLCγ to the intracellular domain. Localization of Shc to the receptor site recruits growth factor receptor bound protein 2 (Grb 2), which recruits the intermediary proteins Sos and GAB1 to activate the Ras/ERK and PI3K/AKT pathways, respectively. Upon activation, the Ras/ERK, PI3K/AKT, and PLCγ signaling pathways can activate other signaling pathways, as well as nuclear factors. In addition, all neurotrophins can bind to p75 to activate the Jun N-terminal kinase (JNK) or nuclear factor kappa B (NFκB) intracellular signaling cascades responsible for neuronal fate and apoptosis. P75 receptor activation recruits receptor interacting protein 2 (RIP2) and tumor necrosis factor receptor associated factor 4/6 (TRAF4/6). Depending on context, neurotrophins binding to the p75 receptor can activate either the NFκB pathway to promote survival and augment Trk effects, or the JNK pathway to promote apoptosis and antagonize the effects of Trk receptors. For additional details on neurotrophin ligand-receptor signaling, see reviews by , , .
Paper: NEUROTROPHINS IN THE VENTRAL TEGMENTAL AREA: ROLE IN SOCIAL STRESS, MOOD DISORDERS AND DRUG ABUSE. Ella M. Nikulina, et al. Neuroscience. ;282:122-138. PMC4246027, Figure 1
Pathway figure: NEUROTROPHINS IN THE VENTRAL TEGMENTAL AREA: ROLE IN SOCIAL STRESS, MOOD DISORDERS AND DRUG ABUSE
